EC 2.1.1.104: caffeoyl-CoA O-methyltransferase

Other names: trans-caffeoyl-CoA 3-O-methyltransferase
Class: Transferases (EC 2.-.-.-) > Transferring one-carbon groups (EC 2.1.-.-) > Methyltransferases (EC 2.1.1.-)
Reaction catalysed:
- (E)-caffeoyl-CoA + S-adenosyl-L-methionine = (E)-feruloyl-CoA + S-adenosyl-L-homocysteine + H(+)
Rhea reactions: (E)-caffeoyl-CoA + S-adenosyl-L-methionine = (E)-feruloyl-CoA + S-adenosyl-L-homocysteine + H(+) (RHEA:16925)
Cofactors recorded on its proteins: a divalent metal cation (24), Mg(2+) (7), Ca(2+) (1), Zn(2+) (1)
Pathways recorded on its proteins:
- Aromatic compound metabolism; phenylpropanoid biosynthesis (31)

Swiss-Prot proteins (34 in 20 organisms):
- Arabidopsis thaliana (Mouse-ear cress): At1g67980 (Q9C9W3), At4g26220 (Q9C5D7), CCOAOMT1 (O49499)
- Citrus natsudaidai (Natsudaidai orange) (Japanese summer orange): Q9SLP8
- Dictyostelium discoideum (Social amoeba): omt5 (Q86IC9), omt6 (Q86IC8), omt1 (Q55AS5)
- Eucalyptus globulus (Tasmanian blue gum): CCOMT (O81185), CCOAOMT2 (Q9SWB8)
- Eucalyptus gunnii (Cider gum): O04854
- Medicago sativa (Alfalfa): CCOMT (Q40313)
- Mesembryanthemum crystallinum (Common ice plant) (Cryophytum crystallinum): O65162
- Nicotiana tabacum (Common tobacco): CCOAOMT1 (O24144), CCOAOMT2 (O24149), CCOAOMT3 (O24150), CCOAOMT4 (O24151), CCOAOMT5 (O04899), CCOAOMT6 (Q42945)
- Petroselinum crispum (Parsley) (Petroselinum hortense): P28034
- Petunia hybrida (Petunia): CCOAOMT1 (A0A0S2UWC9), CCOAOMT2 (A0A0S2UWT1), CCOAOMT3 (A0A0S2UWA5)
- Pinus pinaster (Maritime pine): P81081
- Pinus taeda (Loblolly pine): CCOAOMT (Q9ZTT5)
- Populus kitakamiensis (Aspen) (Populus sieboldii x Populus grandidentata): P93711
- Populus tremuloides (Quaking aspen): Q43095
- Populus trichocarpa (Western balsam poplar) (Populus balsamifera subsp. trichocarpa): CCOAOMT1 (O65862), CCOAOMT2 (O65922)
- Solanum tuberosum (Potato): CCOAOMT (Q8H9B6)
- Stellaria longipes (Longstalk starwort) (Alsine longipes): Q43161
- Vitis vinifera (Grape): Q43237
- Zea mays (Maize): CCOAOMT1 (Q9XGD6), CCOAOMT2 (Q9XGD5)
- Zinnia elegans (Garden zinnia) (Zinnia violacea): CCOAOMT (Q41720)
